Klra18 (MGI:MGI:2136935)
Organism: Mus musculus
Type: Gene Ontology causal activity model

Annotated activities:
- Klra18 has no recorded molecular function [GO_REF:0000015]
- Klra18 has no recorded biological process [GO_REF:0000015]
Other statements:
- Klra18 (located in plasma membrane) [PMID 11290784]